5beta-pregnan-3alpha,11beta,17alpha,20beta,21-pentol + NAD(+) = tetrahydrocortisol + NADH + H(+)
Rhea reaction RHEA:86111

Participants:
- 5beta-pregnan-3alpha,11beta,17alpha,20beta,21-pentol [Beta-Cortol]: CHEBI:89257; formula C21H36O5, charge 0; SMILES C[C@]12CC[C@@H](O)C[C@H]1CC[C@@H]1[C@@H]2[C@@H](O)C[C@@]2(C)[C@H]1CC[C@]2(O)[C@H](O)CO
- NAD(+) [NAD(1−)]: CHEBI:57540; formula C21H26N7O14P2, charge -1; SMILES NC(=O)c1ccc[n+]([C@@H]2O[C@H](COP(=O)([O-])OP(=O)([O-])OC[C@H]3O[C@@H](n4cnc5c(N)ncnc54)[C@H](O)[C@@H]3O)[C@@H](O)[C@H]2O)c1
- tetrahydrocortisol: CHEBI:28320; formula C21H34O5, charge 0; SMILES C[C@]12CC[C@@H](O)C[C@H]1CC[C@@H]1[C@@H]2[C@@H](O)C[C@@]2(C)[C@H]1CC[C@]2(O)C(=O)CO
- NADH [NADH(2−)]: CHEBI:57945; formula C21H27N7O14P2, charge -2; SMILES NC(=O)C1=CN([C@@H]2O[C@H](COP(=O)([O-])OP(=O)([O-])OC[C@H]3O[C@@H](n4cnc5c(N)ncnc54)[C@H](O)[C@@H]3O)[C@@H](O)[C@H]2O)C=CC1
- H(+) [hydron]: CHEBI:15378; formula H, charge 1; SMILES [H+]
Reaction SMILES (left to right): [H][C@]12CC[C@@]3([H])[C@]4([H])CC[C@](O)([C@H](O)CO)[C@@]4(C)C[C@H](O)[C@]3([H])[C@@]1(C)CC[C@@H](O)C2.NC(=O)C1=CC=C[N+]([C@@H]2O[C@H](COP(=O)([O-])OP(=O)([O-])OC[C@H]3O[C@@H](N4C=NC5=C4N=CN=C5N)[C@H](O)[C@@H]3O)[C@@H](O)[C@H]2O)=C1>>[H][C@]12CC[C@@]3([H])[C@]4([H])CC[C@](O)(C(=O)CO)[C@@]4(C)C[C@H](O)[C@]3([H])[C@@]1(C)CC[C@@H](O)C2.NC(=O)C1=CN([C@@H]2O[C@H](COP(=O)([O-])OP(=O)([O-])OC[C@H]3O[C@@H](N4C=NC5=C4N=CN=C5N)[C@H](O)[C@@H]3O)[C@@H](O)[C@H]2O)C=CC1.[H+]
Status: approved, chemically balanced.
Gene Ontology function: GO:0004022 alcohol dehydrogenase (NAD+) activity
Cross-references: MetaCyc RXN-25423
Specific form of: a secondary alcohol + NAD(+) = a ketone + NADH + H(+) (RHEA:10740)

Enzymes curated in Swiss-Prot (2 proteins, 2 organisms):
- Agathobaculum desmolans (strain ATCC 43058 / JCM 6566 / CCUG 27818) (Eubacterium desmolans): desE, 20beta-hydroxysteroid dehydrogenase (P0DY77; experimental; PMID:28314858)
- Bifidobacterium adolescentis (strain L2-32): desE, 20beta-hydroxysteroid dehydrogenase (A7A7R9; experimental; PMID:31209107)

Literature: PMID:28314858
